Pathway figure: Adipocyte dysfunctions linking obesity to insulin resistance and type 2 diabetes
Paper: Adipocyte dysfunctions linking obesity to insulin resistance and type 2 diabetes. Adilson Guilherme, et al. Nat Rev Mol Cell Biol. ;9(5):367-377. PMC2886982, Figure 3
Text mining of the figure suggests these Homo sapiens genes: MAP4K4, CIDEA, FAS, LPL

Caption: Peroxisome proliferator-activated receptor-γ (PPARγ) expression can be regulated at the transcriptional level by tumour-necrosis factor-α (TNFα) (arrow 1) through the activation of nuclear factor-κB (NF-κB) and activator protein-1 (AP1), which negatively regulate PPARγ expression–. Recent data indicate rapid turnover of PPARγ mRNA in adipocytes and treatment of cultured adipocytes with TNFα might enhance PPARγ mRNA degradation (dashed arrow 2). Translational control of PPARγ that is mediated by MAP4K4 (mitogen-activated protein kinase kinase kinase kinase-4), a protein kinase that is upregulated by TNFα, can also occur (arrow 3). Furthermore, activation of caspases by TNFα signalling might trigger PPARγ protein degradation in adipocytes (dashed arrow 4). Regulation of PPARγ activity and stability are also negatively regulated by kinase-mediated phosphorylation and ubiquitylation, which promote PPARγ protein degradation through a proteasome-dependent pathway (arrow 5). TNFα action at multiple levels might therefore result in decreased PPARγ activity. Precise regulation of PPARγ expression and function can contribute to the control of triglyceride biosynthesis, hydrolysis and deposition in the lipid droplet — the lipid storage organelle of adipocytes. This can occur through the regulation of the expression of triglyceride metabolism enzymes such as phosphoenolpyruvate carboxykinase (PEPCK), fatty acid synthase (FAS), Acyl-CoA synthetase (ACS), lipoprotein lipase (LPL) and lipid-droplet proteins including CIDEA, FSP27 and perilipin (arrow 6). Dashed arrows that emanate from PPARγ mRNA (step 2) and protein (step 4) indicate hypotheses that await definitive testing.
